Ortholog: protein transport protein SEC61 subunit beta
KEGG ortholog K09481
Symbol: SEC61B, SBH2

Pathways
  Protein export (map03060)
  Protein processing in endoplasmic reticulum (map04141)
  Phagosome (map04145)
  Peroxisome - yeast (map04149)
  Vibrio cholerae infection (map05110)

Functional classification
  KEGG Orthology (KO) > Brite Hierarchies > Protein families: genetic information processing > Membrane trafficking
  KEGG Orthology (KO) > Brite Hierarchies > Protein families: signaling and cellular processes > Secretion system
  Membrane trafficking > Endoplasmic reticulum (ER) - Golgi transport > Others > SEC61 complex
  Secretion system > Sec (secretion) system > Eukaryotic Sec-SRP protein

Genes in model organisms
  Homo sapiens (human): SEC61B
  Mus musculus (house mouse): Sec61bl, Gm33666, Sec61b
  Drosophila melanogaster (fruit fly): Sec61beta
  Caenorhabditis elegans (nematode): sec-61.B
  Saccharomyces cerevisiae (budding yeast): SBH2, SBH1
  Arabidopsis thaliana (thale cress): SEC61_BETA, AT3G60540, AT5G60460
  Rattus norvegicus (rat): Sec61b
  Danio rerio (zebrafish): sec61b
  Schizosaccharomyces pombe (fission yeast): sbh1
  Oryza sativa japonica (Japanese rice): 4327929, 9266625, 9269540, 9271333

Cross-references
  TC: 3.A.5.4 3.A.5.8 3.A.5.9

References
  Rapoport TA. Protein translocation across the eukaryotic endoplasmic reticulum and bacterial plasma membranes. Nature 450:663-9 (2007) doi:10.1038/nature06384
  Liao HJ and Carpenter G. Role of the Sec61 translocon in EGF receptor trafficking to the nucleus and gene expression. Mol Biol Cell 18:1064-72 (2007) doi:10.1091/mbc.E06-09-0802
